Pathway figure: Therapeutic strategies targeting neutrophil extracellular traps (NETs) in renal cell carcinoma (RCC)
Paper: Neutrophil extracellular traps and metabolic reprogramming in renal cell carcinoma: implications for tumor progression and immune-based therapeutics. Asif Shahzad, et al. Cancer Biol Med. 2025 Nov 15;22(11). PMC12624812, F7
Possible Homo sapiens genes, matched automatically to the figure's text: CXCR1, TLR4, TLR9, MPO, DNASE1

Caption: Therapeutic strategies targeting neutrophil extracellular traps (NETs) in renal cell carcinoma (RCC). This schematic summarizes emerging approaches designed to disrupt NET-mediated tumor progression in RCC, highlighting their potential to synergize with immunotherapeutic interventions to enhance overall antitumor efficacy. (A) Inhibition of NET formation: pharmacologic blockade of key enzymes, including NE, MPO, and PAD4, prevents histone citrullination and chromatin decondensation, thereby reducing NET release from activated neutrophils. (B) Inhibition of neutrophil recruitment: targeting the IL-8-CXCR1/2 chemokine axis limits the recruitment and infiltration of neutrophils into the tumor microenvironment, mitigating NET accumulation and associated pro-tumorigenic effects. (C) Enzymatic degradation of extracellular NETs: administration of DNase 1 digests extracellular DNA scaffolds within NETs, disrupting the structural integrity and diminishing the immunosuppressive and pro-metastatic properties. (D) Disruption of cancer-NET signaling: inhibition of pattern recognition receptors, such as TLR4/9 or blockade of the DNA sensor CCDC25 impairs NET-induced oncogenic signaling in RCC cells, reducing tumor-promoting interactions. (E) Modulation of neutrophil phenotype: targeting the TGF-β signaling pathway promotes the reprogramming of tumor-supportive N2 neutrophils into anti-tumor N1 phenotypes, thereby enhancing local immune responses and suppressing tumor progression. (F) Combination therapy: integrating NET-targeted strategies with immune checkpoint inhibitors or other immunomodulatory agents offers the potential to overcome resistance mechanisms and potentiate durable antitumor immunity in RCC patients. CCDC25, coiled-coil domain containing 25; CXCR1/2, C-X-C chemokine receptor type 1/2; DNase 1, deoxyribonuclease 1; IL-8, interleukin-8; MPO, myeloperoxidase; NE, neutrophil elastase; NET, neutrophil extracellular trap; PAD4, peptidyl arginine deiminase 4; RCC, renal cell carcinoma; TGF-β, transforming growth factor-beta; TLR, toll-like receptor
